Sodium Benzoate
Danio rerio, Comparative Toxicogenomics Database, MeSH D020160

Sodium Benzoate results in decreased expression of mRNA:
- cry2, per2 (PMID 38830726)

Sodium Benzoate affects the expression of mRNA:
- nr4a2b, th (PMID 38830726)

Effects on cell and tissue processes:
- Sodium Benzoate affects embryonic body morphogenesis, in Embryo, Nonmammalian, Tail (PMID 38830726)
- Sodium Benzoate affects embryonic body morphogenesis, in Embryo, Nonmammalian, Spine (PMID 38830726)
- Sodium Benzoate affects embryonic body morphogenesis, in Embryo, Nonmammalian, Yolk Sac (PMID 38830726)
- [Sodium Benzoate affects embryonic body morphogenesis] which affects pigmentation, in Embryo, Nonmammalian (PMID 38830726)
- Sodium Benzoate results in decreased heart contraction, in Embryo, Nonmammalian, Heart (PMID 38830726)
- Sodium Benzoate results in decreased swimming behavior, in Embryo, Nonmammalian (PMID 38830726)
